Reaction class: C1b-C8x:*-*:C5a+N1b-C8y+N4x; C2b-C8x:N2b+*-*+N5x:N1b-N4x; C5a-C8y:O5a+*-*+N5x:C1b+C1c-C8x+C1c
KEGG reaction class RC01943 (atom-type changes at the reaction centre, the different atoms and the matched atoms)

Substrate-product pairs
D-erythro-1-(Imidazol-4-yl)glycerol 3-phosphate / N-(5'-Phospho-D-1'-ribulosylformimino)-5-amino-1-(5''-phospho-D-ribosyl)-4-imidazolecarboxamide

Reactions
N-(5'-Phospho-D-1'-ribulosylformimino)-5-amino-1-(5''-phospho-D-ribosyl)-4-imidazolecarboxamide + L-Glutamine <=> D-erythro-1-(Imidazol-4-yl)glycerol 3-phosphate + 1-(5'-Phosphoribosyl)-5-amino-4-imidazolecarboxamide + L-Glutamate (R04558)
N-(5'-Phospho-D-1'-ribulosylformimino)-5-amino-1-(5''-phospho-D-ribosyl)-4-imidazolecarboxamide + Ammonia <=> 1-(5'-Phosphoribosyl)-5-amino-4-imidazolecarboxamide + D-erythro-1-(Imidazol-4-yl)glycerol 3-phosphate + H2O (R12152)

Pathways
Histidine metabolism (rn00340)
Metabolic pathways (rn01100)
Biosynthesis of secondary metabolites (rn01110)
Biosynthesis of amino acids (rn01230)

Orthologs
imidazole glycerol-phosphate synthase [EC:4.3.2.10] (K01663)
imidazole glycerol-phosphate synthase subunit HisF [EC:4.3.2.10] (K02500)
imidazole glycerol-phosphate synthase subunit HisH [EC:4.3.2.10] (K02501)
